PDHX: pathway-derived functional interactions
Reactome functional interaction network. Organism: Homo sapiens.

PDHX acts on and is inhibited (-) by [catalysis, inhibition, same complex] DLAT.
PDHX is acted on by [catalysis] PDK1, PDK3, PDK4, PDP1, PDP2, PDPR.
PDHX is acted on by [expression control] PAX6.
PDHX is functionally linked, without direction, to [catalysis, inhibition] PDK2.
PDHX is functionally linked, without direction, to [same complex, same reaction] DLD, PDHA1, PDHA2, PDHB.